MNXR100686: Carnitine fatty-acyl transferase

Reaction: heptadecanoyl-CoA + (R)-carnitine = CoA + O-heptadecanoylcarnitine
Mass and charge balanced.

The same reaction in each source database:
- BiGG HPDCACRNCPT1 (Carnitine fatty-acyl transferase): Coenzyme A + Heptadecanoyl carnitine = L-Carnitine + Heptadecanoyl coa
- BiGG HPDCACRNCPT2 (Heptadecanoate transport into the mitochondria): L-Carnitine + Heptadecanoyl coa = Coenzyme A + Heptadecanoyl carnitine
